Left side:
- UDP-alpha-D-galactose [UDP-α-D-galactose(2−)] (inside): CHEBI:66914; formula C15H22N2O17P2, charge -2; SMILES O=c1ccn([C@@H]2O[C@H](COP(=O)([O-])OP(=O)([O-])O[C@H]3O[C@H](CO)[C@H](O)[C@H](O)[C@H]3O)[C@@H](O)[C@H]2O)c(=O)[nH]1
- UDP-alpha-D-glucose [UDP-α-D-glucose(2−)] (outside): CHEBI:58885; formula C15H22N2O17P2, charge -2; SMILES O=c1ccn([C@@H]2O[C@H](COP(=O)([O-])OP(=O)([O-])O[C@H]3O[C@H](CO)[C@@H](O)[C@H](O)[C@H]3O)[C@@H](O)[C@H]2O)c(=O)[nH]1
Right side:
- UDP-alpha-D-galactose [UDP-α-D-galactose(2−)] (outside): CHEBI:66914; formula C15H22N2O17P2, charge -2; SMILES O=c1ccn([C@@H]2O[C@H](COP(=O)([O-])OP(=O)([O-])O[C@H]3O[C@H](CO)[C@H](O)[C@H](O)[C@H]3O)[C@@H](O)[C@H]2O)c(=O)[nH]1
- UDP-alpha-D-glucose [UDP-α-D-glucose(2−)] (inside): CHEBI:58885; formula C15H22N2O17P2, charge -2; SMILES O=c1ccn([C@@H]2O[C@H](COP(=O)([O-])OP(=O)([O-])O[C@H]3O[C@H](CO)[C@@H](O)[C@H](O)[C@H]3O)[C@@H](O)[C@H]2O)c(=O)[nH]1
Reaction SMILES (left to right): O=C1C=CN([C@@H]2O[C@H](COP(=O)([O-])OP(=O)([O-])O[C@H]3O[C@H](CO)[C@H](O)[C@H](O)[C@H]3O)[C@@H](O)[C@H]2O)C(=O)N1.O=C1C=CN([C@@H]2O[C@H](COP(=O)([O-])OP(=O)([O-])O[C@H]3O[C@H](CO)[C@@H](O)[C@H](O)[C@H]3O)[C@@H](O)[C@H]2O)C(=O)N1>>O=C1C=CN([C@@H]2O[C@H](COP(=O)([O-])OP(=O)([O-])O[C@H]3O[C@H](CO)[C@H](O)[C@H](O)[C@H]3O)[C@@H](O)[C@H]2O)C(=O)N1.O=C1C=CN([C@@H]2O[C@H](COP(=O)([O-])OP(=O)([O-])O[C@H]3O[C@H](CO)[C@@H](O)[C@H](O)[C@H]3O)[C@@H](O)[C@H]2O)C(=O)N1
Status: approved, transport across a membrane, chemically balanced.

Enzymes curated in Swiss-Prot (4 proteins, 4 organisms):
- Homo sapiens (Human): SLC35A2, UDP-galactose translocator (P78381; experimental; PMID:12682060)
- Bos taurus (Bovine): SLC35A2, UDP-galactose translocator (Q58DA6; by similarity)
- Canis lupus familiaris (Dog) (Canis familiaris): SLC35A2, UDP-galactose translocator (Q8WMS0; by similarity)
- Mus musculus (Mouse): Slc35a2, UDP-galactose translocator (Q9R0M8; by similarity)

Literature: PMID:12682060

These participants make up RHEA:74615: UDP-alpha-D-galactose(in) + UDP-alpha-D-glucose(out) = UDP-alpha-D-galactose(out) + UDP-alpha-D-glucose(in)
